Relations of Homo sapiens PIGL in Comparative Toxicogenomics Database, through Pathway Commons
This database curates links between chemicals and genes. Its gene-to-gene pairs are inferred by rule, often only because both genes are linked to the same chemical, so the cited papers may not show a direct effect.

PIGL has its expression controlled by NOG [PMID 27188386].
PIGL is affected by Resveratrol [PMID 23557933]; benzo[a]pyrene [PMID 21632981]; bisphenol A [PMID 31601247]; cyclosporin A [PMID 25562108]; dorsomorphin [PMID 27188386]; fulvestrant [PMID 31601247]; sunitinib [PMID 31533062]; temozolomide [PMID 31758290]; trichostatin A [PMID 24935251, 26272509]; valproic acid [PMID 26272509, 27188386].